Organism: Mus musculus

Ligands in cell-cell communication lists:
- Gdf11 (Growth/differentiation factor 11): listed by CellChatDB v2; GDF signalling; secreted signaling; KEGG: mmu04350
- Mstn (Growth/differentiation factor 8): listed by CellChatDB v2; MSTN signalling; secreted signaling; KEGG: mmu04060

Receptor: Tgfbr1+Acvr2b